MNXR179014: TRANS-RXNAVI-27596.ce.brachyexp.BIFURCOSE_BIFURCOSE

Reaction: PMF (MNXM01) [side 1] + 1,6-kestotetraose (MNXM13857) [side 2] = PMF (MNXM01) [side 2] + 1,6-kestotetraose (MNXM13857) [side 1]
Mass and charge balanced. Transport between compartments.
Compounds:
- PMF (MNXM01; mnx:PMF), H, charge 1, SMILES [H+]
- 1,6-kestotetraose (MNXM13857; chebi:64835), C24H42O21, charge 0, SMILES OC[C@H]1O[C@@](CO)(OC[C@H]2O[C@@](CO[C@]3(CO)O[C@H](CO)[C@@H](O)[C@@H]3O)(O[C@H]3O[C@H](CO)[C@@H](O)[C@H](O)[C@H]3O)[C@@H](O)[C@@H]2O)[C@@H](O)[C@@H]1O

The same reaction in each source database:
- ModelSEED rxn29829 (TRANS-RXNAVI-27596.ce.brachyexp.BIFURCOSE_BIFURCOSE): H+ [inside] + 1,6-kestotetraose [outside] = H+ [outside] + 1,6-kestotetraose [inside]
